Chlorisondamine
Mustela putorius furo, Comparative Toxicogenomics Database, MeSH D002714

Interactions in context:
- Chlorisondamine results in decreased activity of [CHRNA4 protein alternative form binds to CHRNB2 protein alternative form] (PMID 16569710)
- Chlorisondamine results in decreased activity of [CHRNA4 protein binds to CHRNB2 protein] (PMID 16569710)
